Ligand: ITP
Organism: Drosophila melanogaster

Receptors in cell-cell communication lists:
Gyc76C (Receptor-type guanylate cyclase Gyc76C): listed by FlyPhoneDB2; other; high rank; annotation